Data on one enzyme class from the literature (BRENDA)
Reaction: Indan-1-ol + NAD(P)+ = Indanone + NAD(P)H + H+
Reaction and mechanism in Macaca fuscata: indan-1-ol + NAD(P)+ = indanone + NAD(P)H + H+ (A-stereospecific enzyme, ping-pong mechanism) [Hara 1989a]
Substrates and products in Macaca fuscata: 1,2,3,4-tetrahydro-1-naphthol + NAD(P)+ -> 1,2,3,4-tetrahydro-1-naphthone + NAD(P)H [Hara 1989a]; 1-acenaphthenol + NAD(P)+ -> 1-acenaphthenone + NAD(P)H [Hara 1989a]; 2,3-butanedione + NAD(P)H -> 2,3-butanediol + NAD(P)+ [Hara 1989a]; 2,3-heptanedione + NAD(P)H -> 2,3-heptanediol + NAD(P)+ [Hara 1989a]; 2-nitrobenzaldehyde + NAD(P)H -> 2-nitrobenzyl alcohol + NAD(P)+ [Hara 1989a]; 3-nitrobenzaldehyde + NAD(P)H -> 3-nitrobenzyl alcohol + NAD(P)+ [Hara 1989a]; 4-nitrobenzaldehyde + NAD(P)H -> 4-nitrobenzyl alcohol + NAD(P)+ [Hara 1989a, Hara 1989b]; benzene dihydrodiol + NAD(P)+ -> o-benzoquinone + NAD(P)H [Hara 1989a, Hara 1989b]; camphorquinone + NAD(P)H + H+ -> camphane-2,3-diol + NAD(P)+ [Hara 1989a, Hara 1989b]; cyclohex-2-en-1-ol + NAD(P)+ -> cyclohex-2-en-1-one + NAD(P)H [Hara 1989a]; indan-(RS)-1-ol + NAD(P)+ -> indan-1-one + NAD(P)H [Hara 1989a]; indan-(S)-1-ol + NAD(P)+ -> indan-1-one + NAD(P)H [Hara 1989a, Hara 1989b]; indan-2-ol + NAD(P)+ -> indan-2-one + NAD(P)H [Hara 1989a]; trans-1,2-dihydroxy-1,2-dihydronaphthalene + NAD(P)+ -> 1,2-naphthoquinone + NAD(P)H [Hara 1989a]; 5alpha-androstane-3,17-dione + NAD(P)H -> 5alpha-androstane-3alpha-ol-17-one + NAD(P)+ [Hara 1989b]; 5beta-androstane-3,17-dione + NAD(P)H -> 5beta-androstane-3alpha-ol-17-one + NAD(P)+ [Hara 1989b]; 5beta-pregnan-3-alpha,20-alpha-diol + NAD(P)+ -> 5beta-pregnan-3,20-dione + NAD(P)H [Hara 1989b]; 5beta-pregnan-3-alpha-ol-20-one + NAD(P)+ -> 5beta-pregnan-3,20-dione + NAD(P)H [Hara 1989b]; 5beta-pregnane-3,20-dione + 2 NAD(P)H + 2 H+ -> 5beta-pregnan-3alpha,20-alpha-diol + 2 NAD(P)+ [Hara 1989b]; 5beta-pregnane-3alpha-ol-20-one + NAD(P)H + H+ -> 5beta-pregnan-3alpha,20-alpha-diol + NAD(P)+ [Hara 1989b]; 5beta-pregnane-3beta-ol-20-one + NAD(P)H + H+ -> 5beta-pregnan-3,20-diol + NAD(P)+ [Hara 1989b]; chenodeoxycholic acid + NAD(P)+ -> 7alpha-hydroxy-3-oxo-5beta-cholan-24-oic acid + NAD(P)H [Hara 1989b]; dehydrocholic acid + NAD(P)H -> cholic acid + NAD(P)+ [Hara 1989b]; glycochenodeoxycholic acid + NAD(P)+ -> N[7alpha-hydroxy-3-oxo-5beta-cholan-24-oyl]glycine + NAD(P)H [Hara 1989b]; glycolithocholic acid + NAD(P)+ -> N[3-oxo-5beta-cholan-24-oyl]glycine + NAD(P)H [Hara 1989b]; lithocholic acid + NAD(P)+ <=> 3-oxo-5beta-cholan-24-oic acid + NAD(P)H [Hara 1989b]; progesterone + NAD(P)H -> 3alpha-hydroxy-4-pregnen-20-one + NAD(P)+ [Hara 1989b]; taurolithocholic acid + NAD(P)+ -> 2[[7alpha,12alpha-dihydroxy-3,24-dioxo-5beta-cholan-24-yl]amino]ethanesulfonic acid + NAD(P)H [Hara 1989b]
Cofactors in Macaca fuscata: NAD+ [Hara 1989a, Hara 1989b]; NADP+ (5 times higher dehydrogenase rates compared to NAD+) [Hara 1989a]; NADP+ [Hara 1989b]
Inhibitors (-) in Macaca fuscata: 1,10-phenanthroline (competitive inhibition vs. indanol) [Hara 1989a]; 2,2'-bipyridine (competitive inhibition vs. indanol) [Hara 1989a]; 4,4'-Bipyridine (competitive inhibition vs. indanol) [Hara 1989a]; 8-hydroxyquinoline (competitive inhibition vs. indanol) [Hara 1989a]; Cibacron blue (noncompetitive inhibition vs. indanol) [Hara 1989a]; Hexestrol (competitive inhibition vs. indanol) [Hara 1989a]; Medroxyprogesterone acetate (competitive inhibition vs. indanol) [Hara 1989a]; progesterone (competitive inhibition vs. indanol) [Hara 1989a]
Specific activity in Macaca fuscata: 11.1 µmol/min/mg (1-acenaphthenol as substrate) [Hara 1989a]
Source tissue in Macaca fuscata: brain [Hara 1989a]; heart [Hara 1989a]; kidney [Hara 1989a]; liver [Hara 1989a, Hara 1989b]; lung [Hara 1989a]; spleen [Hara 1989a]
Subunits in Macaca fuscata: monomer (1 * 36000, SDS-PAGE) [Hara 1989a]
Molecular weight in Macaca fuscata: 36000 Da (1 * 36000, SDS-PAGE) [Hara 1989a]; 38000 Da (gel filtration) [Hara 1989a]
pH optimum in Macaca fuscata: 5.4 [Hara 1989a]; 10 (with lithocholic acid as substrate) [Hara 1989b]
Temperature range in Macaca fuscata: 15-50 °C (linear increase) [Hara 1989a]
pH stability in Macaca fuscata: 5.2-10.5 (10 min at 25°C) [Hara 1989a]
Thermal stability in Macaca fuscata: 48 °C (60% activity lost after 10 min, pH 7.0) [Hara 1989a]
Storage in Macaca fuscata: 4°C, 150 mM KCl, more than 1 mg/ml enzyme concentration, 4 months, little loss of activity [Hara 1989a]
Purification in Macaca fuscata: ammonium sulfate, Sephadex G-100, Blue Sepharose, hydroxyapatite, chromatofocusing [Hara 1989a]
Substrates and products in Oryctolagus cuniculus: 1,2,3,4-tetrahydro-1-naphthol + NAD(P)+ -> 1,2,3,4-tetrahydro-1-naphthone + NAD(P)H (isoenzymes 1-7) [Hara 1986]; 1-acenaphthenol + NAD(P)+ -> 1-acenaphthenone + NAD(P)H (isoenzymes 1-7) [Hara 1986]; 1-acenaphthenol + NAD(P)+ -> 1-acenaphthenone + NAD(P)H (four times higher activity compared to indan-1-ol) [Hara 1986]; 19-nortestosterone + NAD(P)+ -> estr-4-en-3,17-dione + NADH (isoenzymes 3-5) [Hara 1986]; 4-benzoylpyridine + NADH -> 4-(benzyl alcohol)pyridine + NAD+ (isoenzymes 1,2,3,5,6) [Hara 1986]; 4-nitroacetophenone + NADH -> (1-hydroxyethyl)-4-nitro-benzene + NAD+ (isoenzymes 1,2,3,5) [Hara 1986]; 4-nitrobenzaldehyde + NAD(P)H -> 4-nitrobenzyl alcohol + NAD(P)+ (isoenzymes 1-7) [Hara 1986]; 5alpha-androstan-3-beta,17beta-diol + NAD+ -> 5alpha-androstan-3beta-ol-17-one + NADH (isoenzymes 2-6) [Hara 1986]; 5alpha-androstan-3alpha,17beta-diol + NAD+ -> 5alpha-androstan-3alpha-ol-17-one + NADH (isoenzymes 1-6) [Hara 1986]; 5alpha-androstan-3alpha-ol-17-one + NAD+ -> 5alpha-androstan-3,17-dione + NADH + H+ (isoenzymes 4-5) [Hara 1986]; 5alpha-androstan-3alpha-ol-17-one + NADH -> 5alpha-androstan-3alpha,17alpha-diol + NAD+ (isoenzymes 2,3,4,6) [Hara 1986]; 5alpha-androstan-3beta-ol-17-one + NAD+ -> 5alpha-androstan-3,17-dione + NADH + H+ (isoenzymes 2-3) [Hara 1986]; 5alpha-dihydrotestosterone + NAD(P)+ -> 5alpha-dihydro-17-oxo-testosterone + NADH (isoenzymes 2-6) [Hara 1986]; 5alpha-dihydrotestosterone + NAD+ -> 5alpha-17-oxo-dihydrotestosterone + NADH + H+ (isoenzymes 1-6) [Hara 1986]; 5beta-androstan-3alpha,17beta-diol + NAD+ -> 5beta-androstan-3alpha-ol-17-one + NADH (isoenzymes 1-7) [Hara 1986]; 5beta-androstan-3alpha-ol-17-one + NAD+ -> 5beta-androstan-3,17-dione + NADH (isoenzymes 3-4) [Hara 1986]; 5beta-androstan-3alpha-ol-17-one + NADH -> 5beta-androstan-3alpha,17alpha-diol + NAD+ (isoenzymes 2,3,4,6,7) [Hara 1986]; 5beta-androstan-3beta,17beta-diol + NAD+ -> 5alpha-androstan-3beta-ol-17-one + NADH (isoenzymes 2-6) [Hara 1986]; 5beta-androstan-3beta-ol-17-one + NAD+ -> 5beta-androstan-3,17-dione + NADH (isoenzyme 5) [Hara 1986]; 5beta-dihydrotestosterone + NAD(P)+ -> 5beta-dihydro-17-oxo-testosterone + NADH (isoenzymes 2-6) [Hara 1986]; 5beta-dihydrotestosterone + NAD+ -> 5beta-17-oxo-dihydrotestosterone + NADH + H+ (isoenzymes 1-6) [Hara 1986]; benzene dihydrodiol + NAD(P)+ -> o-benzoquinone + NAD(P)H (isoenzymes 1-7) [Hara 1986]; cyclohex-2-en-1-ol + NAD(P)+ -> cyclohex-2-en-1-one + NAD(P)H (isoenzymes 1-7) [Hara 1986]
Substrates and products in Oryctolagus cuniculus: cyclohexanol + NAD(P)+ -> cyclohexanone + NAD(P)H (isoenzymes 1-7) [Hara 1986]; DL-glyceraldehyde + NADH -> glycerol + NAD+ (isoenzymes 1-6) [Hara 1986]; indan-(S)-1-ol + NAD(P)+ -> indan-1-one + NAD(P)H (isoenzymes 1-7) [Hara 1986]; indan-2-ol + NAD(P)+ -> indan-2-one + NAD(P)H (isoenzymes 1,2,3,4,6) [Hara 1986]; pyridine-4-aldehyde + NADH -> pyridine-4-alcohol + NAD+ (isoenzymes 1-7) [Hara 1986]; testosterone + NAD(P)+ -> androst-4-ene-3,17-dione + NADH + H+ (product: isoenzymes 3-6) [Hara 1986]
Cofactors in Oryctolagus cuniculus: NAD+ [Hara 1986]; NADP+ [Hara 1986]
Inhibitors (-) in Oryctolagus cuniculus: 6alpha-Methylprednisolone (0.1 mM, oxidation of acenaphthenol: 0% inhibition of isozyme 1, 40% inhibition of isozyme 2, 23%,inhibition of isozyme 3, 89% inhibition of isozyme 4, 14% inhibition of isozyme 5, 22% inhibition of isozyme 6 and 18% inhibition of isoenzyme 7, oxidation of 5alpha-androstane-3alpha,17beta-diol: 7% inhibition of isozyme 1, 41% inhibition of isozyme 2, 30%,inhibition of isozyme 3, 86% inhibition of isozyme 4, 11% inhibition of isozyme 5, 16% inhibition of isozyme 6 and 20% inhibition of isoenzyme 7) [Hara 1986]; betamethazone (0.05 mM, oxidation of acenaphthenol: 32% inhibition of isozyme 1, 16% inhibition of isozyme 2, 90%,inhibition of isozyme 3, 95% inhibition of isozyme 4, 27% inhibition of isozyme 5, 22% inhibition of isozyme 6 and 0% inhibition of isoenzyme 7, oxidation of 5alpha-androstane-3alpha,17beta-diol: 14% inhibition of isozyme 1, 26% inhibition of isozyme 2, 97%,inhibition of isozyme 3, 96% inhibition of isozyme 4, 30% inhibition of isozyme 5, 22% inhibition of isozyme 6 and 6% inhibition of isoenzyme 7) [Hara 1986]; Dienstrol (0.01 mM, oxidation of acenaphthenol: 27% inhibition of isozyme 1, 84% inhibition of isozyme 2, 99%,inhibition of isozyme 3, 94% inhibition of isozyme 4, 0% inhibition of isozyme 5, 66% inhibition of isozyme 6 and 0% inhibition of isoenzyme 7, oxidation of 5alpha-androstane-3alpha,17beta-diol: 27% inhibition of isozyme 1, 85% inhibition of isozyme 2, 99%,inhibition of isozyme 3, 97% inhibition of isozyme 4, 0% inhibition of isozyme 5, 51% inhibition of isozyme 6 and 0% inhibition of isoenzyme 7) [Hara 1986]; diethylstilbestrol (0.01 mM, oxidation of acenaphthenol: 25% inhibition of isozyme 1, 68% inhibition of isozyme 2, 94%,inhibition of isozyme 3, 90% inhibition of isozyme 4, 6% inhibition of isozyme 5, 44% inhibition of isozyme 6 and 44% inhibition of isoenzyme 7, oxidation of 5alpha-androstane-3alpha,17beta-diol: 23% inhibition of isozyme 1, 69% inhibition of isozyme 2, 87%,inhibition of isozyme 3, 99% inhibition of isozyme 4, 0% inhibition of isozyme 5, 49% inhibition of isozyme 6 and 47% inhibition of isoenzyme 7) [Hara 1986]; Flufenamic acid (0.1 mM, oxidation of acenaphthenol: 54% inhibition of isozyme 1, 47% inhibition of isozyme 2, 64%,inhibition of isozyme 3, 60% inhibition of isozyme 4, 50% inhibition of isozyme 5, 57% inhibition of isozyme 6 and 38% inhibition of isoenzyme 7, oxidation of 5alpha-androstane-3alpha,17beta-diol: 46% inhibition of isozyme 1, 45% inhibition of isozyme 2, 47%,inhibition of isozyme 3, 49% inhibition of isozyme 4, 58% inhibition of isozyme 5, 46% inhibition of isozyme 6 and 43% inhibition of isoenzyme 7) [Hara 1986]
Inhibitors (-) in Oryctolagus cuniculus: Hexestrol (0.01 mM, oxidation of acenaphthenol: 76% inhibition of isozyme 1, 82% inhibition of isozyme 2, 95%,inhibition of isozyme 3, 87% inhibition of isozyme 4, 20% inhibition of isozyme 5, 50% inhibition of isozyme 6 and 72% inhibition of isoenzyme 7, oxidation of 5alpha-androstane-3alpha,17beta-diol: 66% inhibition of isozyme 1, 84% inhibition of isozyme 2, 90%,inhibition of isozyme 3, 85% inhibition of isozyme 4, 10% inhibition of isozyme 5, 50% inhibition of isozyme 6 and 77% inhibition of isoenzyme 7) [Hara 1986]; indomethacin (0.1 mM, oxidation of acenaphthenol: 20% inhibition of isozyme 1, 49% inhibition of isozyme 2, 55%,inhibition of isozyme 3, 78% inhibition of isozyme 4, 64% inhibition of isozyme 5, 59% inhibition of isozyme 6 and 3% inhibition of isoenzyme 7) [Hara 1986]; Zomepirac (0.1 mM, oxidation of acenaphthenol: 69% inhibition of isozyme 1, 46% inhibition of isozyme 2, 71%,inhibition of isozyme 3, 78% inhibition of isozyme 4, 69% inhibition of isozyme 5, 72% inhibition of isozyme 6 and 56% inhibition of isoenzyme 7, oxidation of 5alpha-androstane-3alpha,17beta-diol: 70% inhibition of isozyme 1, 68% inhibition of isozyme 2, 68%,inhibition of isozyme 3, 56% inhibition of isozyme 4, 68% inhibition of isozyme 5, 71% inhibition of isozyme 6 and 66% inhibition of isoenzyme 7) [Hara 1986]
Specific activity in Oryctolagus cuniculus: 1.13 µmol/min/mg (isoenzyme 5, substrate 1-acenaphthenol) [Hara 1986]; 2.02 µmol/min/mg (isoenzyme 1, substrate 1-acenaphthenol) [Hara 1986]; 2.93 µmol/min/mg (isoenzyme 4, substrate 1-acenaphthenol) [Hara 1986]; 4.03 µmol/min/mg (isoenzyme 2, substrate 1-acenaphthenol) [Hara 1986]; 4.09 µmol/min/mg (isoenzyme 3, substrate 1-acenaphthenol) [Hara 1986]; 4.33 µmol/min/mg (isoenzyme 6, substrate 1-acenaphthenol) [Hara 1986]; 7.77 µmol/min/mg (isoenzyme 7, substrate 1-acenaphthenol) [Hara 1986]
Source tissue in Oryctolagus cuniculus: liver [Hara 1986]
Molecular weight in Oryctolagus cuniculus: 30000 Da (gel filtration, isoenzyme 2) [Hara 1986]; 31000 Da (gel filtration, isoenzyme 3) [Hara 1986]; 31000 Da (gel filtration, isoenzyme 7) [Hara 1986]; 32000 Da (gel filtration, isoenzyme 1) [Hara 1986]; 33000 Da (gel filtration, isoenzyme 5) [Hara 1986]; 34000 Da (gel filtration, isoenzyme 4) [Hara 1986]; 36000 Da (gel filtration, isoenzyme 6) [Hara 1986]
pH optimum in Oryctolagus cuniculus: 8-10 (isoenzyme 5) [Hara 1986]
Purification in Oryctolagus cuniculus: ammonium sulfate, CM-Sephadex, Sephadex G-1000, DEAE-Sephacel, Blue-Sepharose, hydroxyapatite, DEAE-Sephacel, isoelectric focusing, CM-Sepharose, isoenzymes 1-7 [Hara 1986]
Substrates and products in Bos taurus: 1-acenaphthenol + NAD(P)+ -> 1-acenaphthenone + NAD(P)H (195% activity compared to indan-(RS)-1-ol) [Billings 1971]; 1-tetralol + NAD(P)+ -> 1-tetralone + NAD(P)H (195% activity compared to indan-(RS)-1-ol) [Billings 1971]; 9-fluorenol + NAD(P)+ -> 9-fluorenone + NAD(P)H (112% activity compared to indan-(RS)-1-ol) [Billings 1971]; benzosuberol + NAD(P)+ -> benzosuberone + NAD(P)H (12% activity compared to indan-(RS)-1-ol) [Billings 1971]; cyclohexen-3-ol + NAD(P)+ -> cyclohexen-3-one + NAD(P)H (103% activity compared to indan-(RS)-1-ol) [Billings 1971]; indan-(RS)-1-ol + NAD(P)+ -> indan-1-one + NAD(P)H (product: 100% activity) [Billings 1971]; indan-(S)-1-ol + NAD(P)+ -> indan-1-one + NAD(P)H (171% activity compared to indan-(RS)-1-ol) [Billings 1971]; trans-acenaphthene-1,2-diol + NAD(P)+ -> acenaphtene-1,2-dione + NAD(P)H (100% activity compared to indan-(RS)-1-ol) [Billings 1971]
Cofactors in Bos taurus: NAD+ [Billings 1971]; NADP+ [Billings 1971]
Inhibitors (-) in Bos taurus: 1,10-phenanthroline (1 mM, 19% inhibition) [Billings 1971]; 2,2'-bipyridine (1 mM, 30% inhibition) [Billings 1971]; 8-hydroxyquinoline (1 mM, 84% inhibition, 0.1 mM, 40% inhibition) [Billings 1971]; pyrazole (1 mM, 39% inhibition) [Billings 1971]
Specific activity in Bos taurus: 0.74 µmol/min/mg [Billings 1971]
Source tissue in Bos taurus: heart [Billings 1971]; kidney [Billings 1971]; liver [Billings 1971]
pH optimum in Bos taurus: 9-10 (cofactor NAD+) [Billings 1971]; 10-10.5 (cofactor NADP+) [Billings 1971]
Purification in Bos taurus: ammonium sulfate, CM-cellulose, Sephadex G-75, Sephadex G-100 [Billings 1971]
Substrates and products in Homo sapiens: indan-(S)-1-ol + NAD(P)+ => indan-1-one + NAD(P)H [Kulkarni 1985]
Cofactors in Homo sapiens: NAD+ [Kulkarni 1985]; NADP+ [Kulkarni 1985]
Specific activity in Homo sapiens: 0.0008 µmol/min/mg (cytosolic fraction, cofactor NADP+) [Kulkarni 1985]; 0.001 µmol/min/mg (cytosolic fraction, cofactor NAD+) [Kulkarni 1985]; 0.0079 µmol/min/mg (mitochondrial fraction, cofactor NADP+) [Kulkarni 1985]; 0.0126 µmol/min/mg (microsomal fraction, cofactor NADP+) [Kulkarni 1985]; 0.0181 µmol/min/mg (microsomal fraction, cofactor NAD+) [Kulkarni 1985]; 0.118 µmol/min/mg (mitochondria fraction, cofactor NAD+) [Kulkarni 1985]
Source tissue in Homo sapiens: placenta [Kulkarni 1985]
pH optimum in Homo sapiens: 9.8 (second maximum at pH 8.6) [Kulkarni 1985]

Enzyme: EC 1.1.1.112: indanol dehydrogenase.
Class: Oxidoreductases > Acting on the CH-OH group of donors > With NAD+ or NADP+ as acceptor
KEGG pathways: Microbial metabolism in diverse environments; Polycyclic aromatic hydrocarbon degradation; Steroid hormone biosynthesis
MetaCyc pathways: bile acid 7alpha-dehydroxylation; bile acid 7beta-dehydroxylation; bile acids 3-O-epimerization; cyclohexanol degradation; cytidine-5'-diphosphate-glycerol biosynthesis; fluorene degradation I; iso-bile acids biosynthesis I; iso-bile acids biosynthesis II; testosterone and androsterone degradation to androstendione (aerobic)
BRENDA pathways: androgen and estrogen metabolism; cyclohexanol degradation; lipid metabolism
Protein in Macaca fuscata: studied in [Hara 1989a, Hara 1989b]
Protein in Oryctolagus cuniculus: studied in [Hara 1986]
Protein in Bos taurus: studied in [Billings 1971]
Protein in Homo sapiens: studied in [Kulkarni 1985]

References:
[Hara 1989a] Hara, A.; Mouri, K.; Nakagawa, M.; Nakamura, M.; Nakayama, T.; Matsuura, K.; Saweda, H. Monkey liver indanol dehydrogenase. Purification, properties, and kinetic mechanism (1989), J. Biochem., 106, 126-132.
[Hara 1989b] Hara, A.; Nakagawa, M.; Taniguchi, H.; Saweda, H. 3(20)alpha-hydroxysteroi dehydrogenase activity of monkey liver indanol dehydrogenase (1989), J. Biochem., 106, 900-903.
[Hara 1986] Hara, A.; Kariya, K.; Nakamura, M.; Nakayama, T.; Saweda, H. Isolation of multiple forms of indanol dehydrogenase associated with 17-beta-hydroxysteroid dehydrogenase activity from male rabbit (1986), Arch. Biochem. Biophys., 249, 225-236.
[Kulkarni 1985] Kulkarni, A.P.; Strohm, B.H.; Houser, W.H. Human placental indanol dehydrogenase: some properties of the microsomal enzyme (1985), Xenobiotica, 15, 513-519.
[Billings 1971] Billings, R.E.; Sullivan, H.R.; McMahon, R.E. The dehydrogenation of 1-indanol by a soluble oxidoreductase from bovine liver (1971), J. Biol. Chem., 246, 3512-3517.